MNXR179118: Endotoxin Synthesis (myristoyl transferase)

Reaction: O-(S-tetradecanoylpantetheine-4'-phosphoryl)-L-serine residue (MNXM728549) + KDO(2)-lipid IV(A) with laurate (MNXM731020) = alpha-Kdo-(2->4)-alpha-Kdo-(2->6)-lipid A (E. coli) (MNXM730505) + ACP (MNXM740696)
Not balanced or not checked.
Compounds:
- O-(S-tetradecanoylpantetheine-4'-phosphoryl)-L-serine residue (MNXM728549; chebi:78477), C28H51N3O9PS*2, charge -1, SMILES [*]N[C@@H](COP(=O)([O-])OCC(C)(C)[C@@H](O)C(=O)NCCC(=O)NCCSC(=O)CCCCCCCCCCCCC)C([*])=O
- KDO(2)-lipid IV(A) with laurate (MNXM731020; seedM:cpd29678)
- alpha-Kdo-(2->4)-alpha-Kdo-(2->6)-lipid A (E. coli) (MNXM730505; chebi:58540), C110H196N2O39P2, charge -6, SMILES CCCCCCCCCCCCCC(=O)O[C@H](CCCCCCCCCCC)CC(=O)O[C@@H]1[C@@H](NC(=O)C[C@@H](CCCCCCCCCCC)OC(=O)CCCCCCCCCCC)[C@H](OC[C@H]2O[C@H](OP(=O)([O-])[O-])[C@H](NC(=O)C[C@H](O)CCCCCCCCCCC)[C@@H](OC(=O)C[C@H](O)CCCCCCCCCCC)[C@@H]2O)O[C@H](CO[C@]2(C(=O)[O-])C[C@@H](O[C@]3(C(=O)[O-])C[C@@H](O)[C@@H](O)[C@@H]([C@H](O)CO)O3)[C@@H](O)[C@@H]([C@H](O)CO)O2)[C@H]1OP(=O)([O-])[O-]
- ACP (MNXM740696; seedM:cpd11493)

The same reaction in each source database:
- ModelSEED rxn30016 (Endotoxin Synthesis (myristoyl transferase); EDTXS2): Myristoyl-ACPs + KDO(2)-lipid IV(A) with laurate = 2 H+ + kdo2-lipid a + ACP
